Compound: D-2,3-Diketo 4-deoxy-epi-inositol
KEGG compound C06891
Also called: DKDI

Properties:
  Formula: C6H8O5
  Exact mass: 160.0372
  Mol weight: 160.1247

Reactions:
  2,4,6/3,5-Pentahydroxycyclohexanone <=> D-2,3-Diketo 4-deoxy-epi-inositol + H2O (R05659)

Cross-references:
  PubChem: 9108
  ChEBI: 4077
  3DMET: B02097
  NIKKAJI: J2.764.099K
